Congenitally corrected transposition of the great arteries
KEGG disease H01786
Category: Congenital malformation

Congenitally corrected transposition of the great arteries is a rare cardiac defect characterized by the combination of atrioventricular (AV) discordance and ventriculo-arterial (VA) discordance. The morphologic left ventricle and mitral valve supply the pulmonary circulation and the morphologic right ventricle and tricuspid valve supply the systemic circulation. The anatomy is described as congenitally 'corrected' because the flow of blood is normal with the deoxygenated systemic venous blood being pumped to the lungs and the well oxygenated pulmonary venous blood being pumped to the body. More than 90% of patients have additional anatomical abnormalities. The most frequent are ventricular septal defects, left ventricular outflow tract obstruction, and abnormalities of the tricuspid valve.

Classification:
  Human diseases in ICD-11 classification > 20 Developmental anomalies > Structural developmental anomalies primarily affecting one body system > Structural developmental anomalies of the circulatory system > Structural developmental anomaly of heart or great vessels > LA85  Congenital anomaly of an atrioventricular or ventriculo-arterial connection

Cross-references:
  ICD-11: LA85.0
  MeSH: C535426

References:
  Hornung TS and Calder L. Congenitally corrected transposition of the great arteries. Heart 96:1154-61 (2010) doi:10.1136/hrt.2008.150532
  McEwing RL and Chaoui R. Congenitally corrected transposition of the great arteries: clues for prenatal diagnosis. Ultrasound Obstet Gynecol 23:68-72 (2004) doi:10.1002/uog.896
